Organism: Citrobacter koseri ATCC BAA-895
Source: RegPrecise 3
Regulator type: RNA regulatory element
Size: 10 genes in 3 operons
Method: comparative genomics reconstruction; positions are relative to the first gene's start codon

Regulated operons:
Operon btuB-murI
  Element: AATGTAGCATCCGTG... at -256 (score 87.6)
  btuB (CKO_03025): Outer membrane vitamin B12 receptor BtuB
  murI (CKO_03024): Glutamate racemase (EC 5.1.1.3)
Operon cbiA
  Element: CATAACATCAGCCGA... at -272 (score 98.2)
  cbiA (CKO_00802): Cobyrinic acid A,C-diamide synthase
Operon btuF-btuC-btuD-petE-petA-petB-petC
  Element: CGATACAGTCGCCAG... at -408 (score 83.7)
  btuF (CKO_01267): Vitamin B12 ABC transporter, B12-binding component BtuF
  btuC (CKO_01266): Vitamin B12 ABC transporter, permease component BtuC
  btuD (CKO_01265): Vitamin B12 ABC transporter, ATPase component BtuD
  petE (CKO_01264): Pseudoazurin precursor
  petA (CKO_01263): Ubiquinol-cytochrome C reductase iron-sulfur subunit (EC 1.10.2.2)
  petB (CKO_01262): Ubiquinol--cytochrome c reductase, cytochrome B subunit (EC 1.10.2.2)
  petC (CKO_01261): ubiquinol cytochrome C oxidoreductase, cytochrome C1 subunit

Regulon: Cobalamin regulon
Biological process: Cobalamin biosynthesis
Effector: Adenosylcobalamin
Regulator family: RF00174
Regulog: Cobalamin - Enterobacteriales
